KCNH2 protein (gene KCNH2, UniProt A5PKI1, BMDBP02674)

Organism: Bos taurus
Type: enzyme
General function: Signal transduction mechanisms

Associated metabolites:
Potassium